Pathway: ommochrome biosynthesis
Organism: Drosophila willistoni (Fruit fly)

Class: Pigment biosynthesis

Member: Tryptophan 2,3-dioxygenase, gene v, UniProt B4MSH7, EC 1.13.11.11
  L-tryptophan + O2 = N-formyl-L-kynurenine [RHEA:24536]
  Cofactors: heme
  Function: Heme-dependent dioxygenase that catalyzes the oxidative cleavage of the L-tryptophan (L-Trp) pyrrole ring and converts L-tryptophan to N-formyl-L-kynurenine. Catalyzes the oxidative cleavage of the indole moiety.
  Evidence for the pathway: by sequence model
